Curated chemical-gene interactions, Comparative Toxicogenomics Database
Organism: organism not stated

The compound results in decreased activity of protein:
- TMPRSS2 (PMID 25666761)

Compound: camostat (MeSH C034532)
